Text mining of the figure suggests these Homo sapiens genes: EGFR, CTNNB1, NEDE

Caption: NHERF1 pathways. In the middle part (A), in physiological conditions NHERF1 phosphorylates Na+/H+ exchangers (NHEs) affecting their activity and microenvironment acidification. On the left (B), NHERF1 acts as an oncosuppressor protein negative regulating the proliferative activity of EGFR pathway, when it is localized at the plasma membrane. On the right (C), NHERF1 appears as oncogene, in fact it imports β-catenin into the nucleus to form a bridge complex with the trancription factor TCF. This complex activates oncogenes transcription such as cMyc, CD1 etc.
Paper: NHERF1 Between Promises and Hopes: Overview on Cancer and Prospective Openings. Matteo Centonze, et al. Transl Oncol. 2018 Apr;11(2):374-390. PMC5852411, Figure 2
Pathway figure: NHERF1 pathways
